Reaction: S-Adenosyl-L-methionine + (S)-Scoulerine <-> S-Adenosyl-L-homocysteine + 5,8,13,13a-Tetrahydrocolumbamine (SABIO-RK)

Coptis japonica: (S)-scoulerine 9-O-methyltransferase (EC 2.1.1.117), Q8H9A8. Source: Molecular cloning of columbamine O-methyltransferase from cultured Coptis japonica cells (PMID 12423366).
  - (S)-Scoulerine + S-Adenosyl-L-methionine => 5,8,13,13a-Tetrahydrocolumbamine + S-Adenosyl-L-homocysteine; rate law Michaelis-Menten; recombinant; pH 8, 30 °C; Km((S)-Scoulerine) 0.000173 ± 5.1e-05 M, Vmax 6.9e-09 ± 1.3e-09 katal g^-1, concentration(S-Adenosyl-L-methionine) 0.001 M